Organism: Homo sapiens
Source: UniProt tissue, tissue

Members (2182):
1. A2ML1, A4GALT, AADAT, AASDHPPT, ABCA12, ABCA13, ABCA5, ABCB10, ABCB9, ABCC1, ABCC10, ABCC11, ABCC12, ABCC3, ABCC6, ABHD14B, ABO, ACACB, ACBD3, ACE2, ACOT11, ACOX1, ACP3, ACP4, ACP6, ACRBP, ACRV1, ACSBG1, ACSBG2, ACTL7A, ACTL7B, ACTL8, ACTL9, ACTR3C, ADAM18, ADAM20, ADAM30, ADAM32, ADAM5, ADAMTS20, ADAMTSL4, ADCY10, ADCY3, AGMAT, AGPAT1, AGPAT3, AGR2, AGRP, AHRR, AIG1
2. AIM2, AIRE, AKAP1, AKAP11, AKAP13, AKAP14, AKAP3, AKAP4, AKIP1, AKR1B15, AKR1C1, AKR1C3, AKR1D1, AKR1E2, AKR7A2, AKT3, ALDH1B1, ALK, ALKAL2, ALKBH2, ALKBH3, ALKBH6, ALPG, AMN, ANGPTL1, ANKRD30A, ANKRD30B, ANKRD37, ANKRD7, ANKS1B, ANLN, ANO10, ANTXR2, AOC3, AP3B2, AP3D1, AP4M1, APBA1, APBA3, APOBEC3H, APOBEC4, APOE, APOL2, APOL3, APOL4, APOL5, AQP11, ARFGAP3, ARG2, ARGFX
3. ARHGAP28, ARHGAP32, ARHGAP8, ARHGEF12, ARHGEF18, ARHGEF4, ARID1A, ARID3B, ARID4B, ARL6IP4, ARMC12, ARMC2, ARMC3, ARMC9, ARMCX1, ARMCX2, ART3, ARTN, ASB17, ASB9, ASF1B, ASH2L, ASIC2, ASIC3, ASIC5, ASMTL, ASPSCR1, ASRGL1, ASXL3, ASZ1, ATG4D, ATM, ATN1, ATP10A, ATP10B, ATP1A4, ATP2C2, ATP6V0E2, ATP6V1E2, ATP8A1, ATP8A2, ATP8B3, ATR, AUNIP, AURKA, AURKAIP1, AURKB, AURKC, AVEN, AWAT1
4. AXDND1, AZI2, AZIN2, B3GALNT1, B3GALNT2, B3GALT5, B3GAT2, B3GLCT, B3GNT5, B3GNT8, B3GNTL1, B4GALNT3, B4GALT2, B4GALT3, B4GAT1, BAG1, BAGE, BAGE2, BAGE3, BAGE4, BAGE5, BAIAP2, BANF1, BANF2, BAP1, BARX1, BAX, BAZ1A, BAZ2B, BBS1, BBS7, BCAR1, BCAS1, BCAS3, BCCIP, BCL11A, BCL2A1, BCL2L11, BCL2L14, BCL2L2, BCL9, BCO1, BCO2, BCORL1, BDNF, BEST4, BEX3, BIRC2, BIRC8, BIVM
5. BLTP1, BNC1, BNC2, BNIP1, BOLL, BPESC1, BPTF, BPY2, BRAF, BRD1, BRDT, BRINP1, BRIP1, BRPF1, BRS3, BRSK1, BSCL2, BTBD10, BTG3, BTG4, BTNL2, BTNL3, BUB1, C11orf24, C17orf75, C1GALT1C1, C1QL4, C1QTNF8, C1RL, C1orf21, C20orf144, C20orf203, C2CD6, C3orf62, C8orf17, C9orf72, CA12, CA13, CABYR, CACNA2D2, CACNA2D3, CALR3, CAMK4, CAMKMT, CAMLG, CAPN11, CAPN13, CAPS2, CAPZA3, CARD19
6. CARD8, CASP1, CASP10, CASP3, CASP7, CASP8, CASZ1, CATIP, CATSPER1, CATSPER2, CATSPER3, CATSPER4, CBFA2T2, CBLB, CBLL2, CBR3, CBY1, CBY2, CCDC110, CCDC134, CCDC39, CCDC68, CCIN, CCL20, CCL27, CCN6, CCNA1, CCNB3, CCNE1, CCNE2, CCNI, CCNK, CCP110, CCT6B, CD244, CD300LF, CD38, CDADC1, CDC123, CDCA4, CDIPT, CDK14, CDK5RAP1, CDKL2, CDKL5, CDKN1C, CDS1, CDY1, CDY2A, CEACAM19
7. CEACAM3, CELF6, CELSR2, CEMIP, CENPU, CEP126, CEP350, CEP41, CEP43, CEP55, CERKL, CFAP251, CFAP36, CFAP43, CFAP44, CFAP52, CFAP69, CFAP70, CFAP91, CFAP96, CFAP97D1, CFLAR, CGB1, CGB2, CGNL1, CGRRF1, CHD5, CHEK1, CHEK2, CHODL, CHPT1, CHRDL2, CHST10, CHST8, CHST9, CILK1, CIMAP1A, CISD2, CITED1, CKAP2, CKLF, CLCA1, CLCA2, CLCA4, CLCN6, CLDN1, CLEC12B, CLEC2A, CLGN, CLIC2
8. CLOCK, CLTCL1, CLU, CLUAP1, CMAS, CMTM1, CMTM2, CMTM3, CMTM4, CMTM6, CNBP, CNIH1, CNNM1, CNOT6L, CNOT9, CNTN4, CNTNAP1, CNTRL, CNTROB, COG3, COL20A1, COL21A1, COL6A5, COLCA1, COLEC11, COP1, COX6B2, CPAMD8, CPNE5, CPNE7, CPT1C, CPTP, CRADD, CRB1, CRCP, CREB3L4, CRISP2, CRNKL1, CRTAM, CRY2, CSAG1, CSE1L, CSMD3, CSNK1G2, CSPP1, CST5, CST8, CST9, CST9L, CT45A1
9. CT45A2, CT45A3, CT45A5, CT45A6, CT47A11, CT55, CT62, CT83, CTAG1B, CTAG2, CTAGE1, CTAGE3P, CTAGE4, CTCFL, CTF1, CTNNA3, CTNNBL1, CTSF, CTSV, CUL3, CX3CL1, CXADR, CYLC1, CYLC2, CYLD, CYP1B1, CYP2A13, CYP51A1, CYP7B1, CYS1, DAB2, DAOA, DAZ1, DAZ2, DAZ3, DAZ4, DAZAP1, DAZAP2, DAZL, DBF4, DBF4B, DCAF6, DCBLD2, DCDC2C, DCHS2, DCLK1, DCP2, DCPS, DCUN1D3, DCUN1D5
10. DCXR, DDHD1, DDX10, DDX11, DDX39A, DDX3X, DDX3Y, DDX4, DDX43, DDX53, DEDD, DEFB104A, DEFB105A, DEFB107B, DEFB108B, DEFB119, DEFB123, DEFB129, DEFB131A, DELE1, DELEC1, DEPDC1, DEPP1, DERPC, DGAT2, DGKE, DGKH, DGKK, DHCR7, DHDDS, DHRS11, DHRS3, DHRS9, DHX16, DHX34, DHX36, DHX37, DHX58, DIABLO, DIAPH2, DIRC1, DISP3, DKKL1, DLC1, DLEC1, DLGAP5, DMD, DMRT1, DMRT2, DMRT3
11. DMRTA1, DMRTA2, DMRTB1, DMRTC1, DMRTC2, DMTF1, DMXL1, DNAAF1, DNAAF10, DNAAF11, DNAAF4, DNAAF6, DNAH17, DNAH6, DNAH7, DNAI2, DNAJA1, DNAJB13, DNAJB2, DNAJB6, DNAJC12, DNAJC28, DNAJC3, DNAJC30, DNAJC5B, DNAJC5G, DNAL1, DNALI1, DNM1L, DNMT3B, DNMT3L, DNTTIP2, DOC2A, DOK6, DPCD, DPH1, DPH2, DPP8, DPPA3, DPY19L2, DPY19L2P1, DPY19L2P2, DSCR10, DSCR8, DSCR9, DSG4, DSTYK, DTD1, DTL, DUOX1
12. DUOX2, DUSP12, DUSP13B, DUSP15, DUSP18, DUSP21, DUX4, DYDC1, DYNLL1, DYNLRB1, DYNLRB2, DYNLT1, DYNLT2, DYNLT4, DYRK1A, DYRK1B, DYRK2, DYRK3, DZIP1, EAF1, EAF2, EBAG9, ECE1, EDARADD, EDC3, EED, EEF1D, EFCAB6, EFNA3, EGLN2, EHD1, EHF, EID1, EID3, EIF2S3, EIF2S3B, EIF3K, EIF4H, EIF5A2, ELAC2, ELF1, ELF2, ELK1, ELL, ELL3, ELMOD2, ELOA2, ELOVL2, ELOVL3, ELOVL5
13. ELP5, EMD, EMILIN2, ENTPD2, ENTPD4, ENTPD5, EPB41L3, EPB41L4A, EPDR1, EPHA10, EPHA6, EPPIN, EQTN, ERBB4, ERC1, ERF, ERG28, ERLIN1, ERV3-1, ERVFC1, ERVFC1-1, ERVFRD-1, ERVK-5, ERVK-6, ERVK-7, ERVK11-1, ERVK13-1, ERVPABLB-1, ERVS71-1, ERVW-1, ESR2, ESX1, ETNK1, ETNK2, ETV1, EXO1, EYS, EZH2, EZHIP, F2RL3, FA2H, FAAH, FADS3, FAF1, FAM110A, FAM110B, FAM110C, FAM161A, FAM167A, FAM170A
14. FAM237A, FAM3A, FAM3B, FAM50B, FAM53B, FAM83D, FAM8A1, FAM9A, FAM9B, FAM9C, FANCD2, FANCG, FANCM, FANK1, FASTKD1, FASTKD2, FASTKD3, FASTKD5, FATE1, FBLN5, FBN3, FBXO43, FDX1, FDX2, FEM1B, FEM1C, FERMT3, FETUB, FEZ2, FGD4, FGF12, FGFR3, FHAD1, FHL1, FHL5, FILIP1, FIMP, FKBP6, FKBPL, FLCN, FLG, FLG2, FLNB, FLNC, FLT4, FMR1, FMR1NB, FOLH1, FOXJ1, FOXM1
15. FOXO1, FOXR1, FPR2, FRS2, FSCN3, FSIP2, FTHL17, FTMT, FUT5, FXR1, FXR2, FXYD1, FZD2, FZD3, FZD4, FZD6, FZD9, G6PC2, G6PC3, GABBR2, GADD45GIP1, GAGE8, GAK, GAL3ST4, GALC, GALNT12, GALNT14, GALNT15, GALNT3, GALNT6, GALNT9, GALNTL5, GAPDHS, GAS2L2, GBGT1, GCN1, GDF10, GDPD1, GEM, GFER, GFRAL, GGPS1, GGT7, GJA9, GJD3, GK2, GLB1, GLCCI1, GLG1, GLI1
16. GLI3, GLIPR1L1, GLIPR1L2, GLRX3, GLT6D1, GLUD2, GLYATL1, GMCL2, GMDS, GMEB2, GMPR2, GNA11, GNA13, GNAL, GNAQ, GNG2, GNL2, GNPDA2, GNRHR, GOLGA3, GOLGA5, GOLGA6A, GOLM1, GPAT3, GPAT4, GPATCH2, GPHB5, GPR148, GPR18, GPR26, GPR27, GPR3, GPR37, GPR61, GPR85, GPRC5A, GPRC5B, GPRC5D, GPRC6A, GPX4, GRB14, GRK4, GRXCR1, GSK3B, GSKIP, GSTM3, GSTO2, GTDC1, GTF2A1L, GTPBP2
17. GUCY1A2, H1-5, H1-6, H1-7, H1-9P, H2BC1, H2BW1, H3Y1, H3Y2, HACD2, HACD3, HASPIN, HAUS7, HAVCR1, HCFC2, HCN4, HDAC1, HDAC11, HDAC9, HDGFL2, HDGFL3, HELB, HELLS, HEMGN, HERC4, HERC5, HERC6, HEXIM2, HFM1, HGS, HHAT, HHLA2, HIC1, HIPK1, HIPK3, HJURP, HK1, HMBOX1, HMGCL, HMGCR, HMGCS2, HMGN3, HMMR, HNF4G, HNRNPDL, HORMAD1, HORMAD2, HPS5, HPSE2, HR
18. HRH4, HSCB, HSD11B1, HSD11B2, HSD17B13, HSD17B3, HSD17B4, HSD17B6, HSD17B8, HSD3B2, HSDL1, HSF2BP, HSFX2, HSFY2, HSPA1B, HSPB1, HSPB9, HSPH1, HTR3A, HTR3B, HUS1B, HYAL3, HYCC1, ICE2, IDO2, IFIH1, IFT122, IFT81, IGF2BP1, IGF2BP2, IGF2BP3, IGFBPL1, IGFL2, IGSF1, IGSF11, IGSF8, IKBKB, IL15, IL17B, IL17RB, IL18RAP, IL1RAPL1, IL1RL1, IL20RA, IL20RB, IL22RA2, IL25, IL27RA, IL31, IL31RA
19. IL34, IL36B, IL37, ILDR1, ILDR2, INCA1, ING1, ING3, INMT, INPP5E, INSL6, IPPK, IQGAP2, IQSEC1, IRF2BPL, IRX2-DT, ISLR, ISYNA1, ITGA11, ITGB1BP1, ITGB3, ITGB3BP, ITLN1, ITPRID2, ITPRIPL1, ITSN1, JAKMIP1, JAKMIP2, JAKMIP3, JMJD6, JPT1, JPT2, KAAG1, KASH5, KAT6B, KAT7, KATNAL1, KCMF1, KCNA4, KCNE1, KCNE2, KCNG3, KCNIP1, KCNK10, KCNK15, KCNMB3, KCNQ1, KCNS1, KCNU1, KCNV2
20. KDM2A, KDM5B, KHDRBS3, KIF15, KIF1B, KIF20B, KIF27, KIF2C, KIF4A, KIF4B, KIF5C, KIF7, KIFBP, KIN, KISS1, KLF5, KLF6, KLHL12, KLHL24, KLHL5, KLK1, KLK13, KLK5, KLK6, KLK7, KLK8, KMT2B, KMT2C, KNL1, KNTC1, KPNA4, KPNA5, KRBOX4, KRT24, KRTAP5-1, KTN1, L2HGDH, LAMA2, LAMA4, LAMP2, LANCL1, LANCL2, LDHAL6A, LDHAL6B, LECT2, LEMD1, LEMD2, LEPROTL1, LGR4, LHFPL6
21. LIG3, LIG4, LIMA1, LIMS3, LIN28A, LIN28B, LIN7A, LIN9, LINC00308, LIPE, LIPG, LIPH, LIPI, LMBR1L, LMX1A, LMX1B, LOXL4, LPGAT1, LRAT, LRATD1, LRP3, LRRC1, LRRC3, LRRC52, LRRC70, LRWD1, LTBP3, LTF, LUZP4, LUZP6, LY6H, LY6K, LYAR, LYG2, LYZL2, LYZL4, LYZL6, LZTFL1, LZTS1, LZTS2, MADCAM1, MADD, MAEL, MAFIP, MAGEA11, MAGEB1, MAGEB2, MAGEB3, MAGEB4, MAGEB5
22. MAGEB6, MAGEC1, MAGEC3, MAK, MAL2, MAMLD1, MAN1A2, MAP1LC3A, MAP1LC3B, MAP1S, MAP3K14, MAP4K5, MAPK10, MAPK8IP1, MAPK8IP2, MARCHF5, MARK4, MAST2, MAST4, MBD2, MBD3L1, MCF2, MCF2L2, MCRS1, MDC1, MEA1, MED28, MEFV, MEI1, MEIOB, MEIOC, MELK, MEPCE, MERTK, METTL3, MEX3A, MEX3B, MEX3C, MFAP3L, MFI, MGARP, MGAT4C, MGAT4D, MGAT5B, MGST2, MGST3, MIA2, MICAL1, MIER1, MINK1
23. MIS18A, MKRN2, MLF1, MLH1, MLLT10, MLX, MLYCD, MMD2, MMEL1, MMP15, MMP23B, MMS19, MNAT1, MOB1A, MOB1B, MORC2, MORC4, MOV10L1, MPP4, MRAP, MRPL41, MRPL43, MS4A5, MSH4, MSH5, MSMP, MT-RNR2, MTERF3, MTMR4, MTOR, MTRNR2L1, MTRNR2L10, MTRNR2L2, MTRNR2L3, MTRNR2L4, MTRNR2L5, MTRNR2L6, MTRNR2L7, MTRNR2L8, MTRNR2L9, MTSS1, MTTP, MUC15, MUC21, MUC22, MUC4, MUCL3, MYCBPAP, MYG1, MYH7B
24. MYNN, MYO18B, MYO3B, MYO6, MYO7A, MYO9A, MYO9B, MYRIP, MYZAP, N4BP1, NAA15, NAALAD2, NAALADL1, NACA2, NAGLU, NANOG, NANOS1, NANOS2, NANOS3, NAP1L4, NAPEPLD, NASP, NBEA, NBEAL1, NBEAP1, NBN, NBPF12, NBPF3, NBPF4, NCALD, NCAPG, NCDN, NCOA4, NCOA6, NDFIP1, NDN, NECTIN3, NEDD8, NEIL2, NEIL3, NEK2, NEK3, NEK4, NEK7, NEK9, NEMF, NEU3, NEURL1, NFATC2, NFATC4
25. NFE2, NFKBIE, NHP2, NICN1, NINL, NIT2, NKX3-1, NLGN4Y, NLRP1, NLRP14, NME8, NME9, NOD1, NOL4, NOS1, NOXO1, NPAP1, NPB, NPC1L1, NPC2, NPFFR2, NPHP1, NPTX2, NPW, NR5A1, NRBP1, NRDC, NRG1, NRG3, NSD2, NSMF, NT5C1B, NT5DC3, NUCB2, NUDCD1, NUDT1, NUDT10, NUDT11, NUDT16, NUFIP1, NUP205, NUP210, NUP214, NUP50, NUPR1, NUTM1, NXF2B, NXF3, NXPH4, NYX
26. OASL, OAZ3, OCIAD1, OCLN, ODAD1, ODF1, ODF2, ODF2L, ODF4, OLA1, ONECUT1, OPA1, OR1D2, OR4M1, OR51E1, OR8B8, ORC5, OSBP2, OSBPL11, OSCP1, OSGIN1, OSGIN2, OSR1, OVOL2, OXCT2, P2RY13, P2RY2, P3H4, PAAF1, PABPC1L, PABPC3, PACS2, PADI1, PAFAH1B3, PAGE4, PAIP2, PAIP2B, PAK4, PAK6, PALM, PALS2, PANK1, PANK2, PAPOLB, PAPOLG, PAPPA-AS1, PAPSS1, PAQR7, PAQR8, PARK7
27. PARP10, PARP2, PARP3, PARPBP, PASD1, PASK, PATE1, PATE2, PATE3, PATE4, PATJ, PBK, PBOV1, PCBP1, PCDH10, PCDH11X, PCDH11Y, PCDH15, PCOTH, PCSK7, PCTP, PCYT1B, PDCD5, PDCL2, PDCL3, PDE10A, PDE11A, PDE1C, PDE6D, PDE8A, PDGFC, PDGFD, PDHA2, PDILT, PDLIM1, PDXK, PDXP, PDZK1, PECAM1, PEG10, PEG3, PELI3, PER1, PEX5L, PFN3, PFN4, PGAP2, PGK2, PGLYRP2, PHF11
28. PHF20, PHTF1, PI16, PI4KA, PI4KB, PIAS1, PIAS2, PIAS4, PIBF1, PIH1D1, PIK3C2G, PIK3R3, PIM2, PINK1, PIPSL, PITPNM2, PIWIL3, PKD1L1, PKD1L2, PKD2, PKD2L1, PKD2L2, PKDREJ, PLA2G15, PLA2G1B, PLA2G2F, PLAAT1, PLAAT2, PLAAT3, PLAAT5, PLCZ1, PLD6, PLEKHA1, PLEKHG4, PLEKHG5, PLEKHJ1, PLEKHM1, PLPP4, PLSCR1, PLSCR2, PLSCR3, PLSCR4, PLTP, PMCHL1, PMCHL2, PNKP, PNMA1, PNMA3, PNN, PNO1
29. POFUT2, POLI, POLK, POLL, POLN, POLQ, POLR2M, POMT1, POMT2, POMZP3, PON2, PORCN, POTEC, POTED, PPIL2, PPM1G, PPP1R13L, PPP1R14A, PPP3CC, PPP3R2, PPP6C, PPP6R1, PPP6R3, PRAC2, PRAME, PRDM2, PRDM4, PRICKLE2, PRKACG, PRKAG2, PRKCZ, PRKN, PRM1, PRM2, PRMT6, PRND, PROCA1, PROK1, PROK2, PROKR1, PROKR2, PRPF40B, PRPS1L1, PRR5, PRSS37, PRSS50, PRSS53, PRSS55, PRY, PSAT1
30. PSKH1, PSMC3IP, PSMG1, PTCHD3, PTGDS, PTGER1, PTH2R, PTPRT, PTPRU, PTTG2, PTX4, PUF60, PUM2, PURG, PXDN, PXK, PYDC2, PYY2, Q9N2J8, Q9N2K0, QRFP, QRFPR, RAB10, RAB11FIP1, RAB11FIP4, RAB27B, RAB28, RAB2B, RAB32, RAB41, RAB43, RAB6C, RABL2A, RABL2B, RACGAP1, RAD1, RAD17, RAD51, RAD51AP1, RAD51AP2, RAD51C, RAD51D, RAD54B, RAD9B, RAET1E, RAI14, RALGPS1, RANBP17, RANBP3, RANGAP1
31. RAP1GAP2, RASSF8, RBBP6, RBM11, RBMY1A1, RBMY1B, RBMY1C, RBMY1D, RBMY1E, RBMY1F, RBPMS, RC3H2, RDH11, RDM1, REC8, RECQL4, REEP1, REEP4, REEP5, REEP6, REG3G, RELL1, RELL2, RELT, REM1, REPS1, REPS2, RFFL, RFPL3S, RFX4, RGL1, RGPD6, RGS22, RHBDD1, RHBDF1, RHCG, RHNO1, RHOBTB1, RHOBTB3, RHOXF1, RHOXF2, RHOXF2B, RIC3, RIF1, RIPK2, RNASEL, RND2, RNF11, RNF114, RNF115
32. RNF126, RNF139, RNF141, RNF144B, RNF148, RNF167, RNF17, RNF183, RNF19B, RNF216, RNF217, RNF32, RNF32-DT, RNF34, RNF38, RNF39, RNF4, RNF40, RNF41, RNF6, RNF8, RNFT1, RNGTT, RNPC3, ROPN1, RPAIN, RPGRIP1, RPL10L, RPL39L, RPS6KC1, RRP12, RSPO1, RTKN, RTN4, RTP1, RTP2, RTP3, RTP4, RUFY1, RUFY2, RUNDC3B, RUNX1T1, RUSC2, RUVBL1, RUVBL2, RXFP1, RXFP2, RXFP3, RXFP4, S100P
33. SAAL1, SACM1L, SALL4, SAP30L, SARNP, SAXO1, SAXO5, SCAPER, SCGB1D1, SCGB1D2, SCGB2A1, SCGB3A1, SCML2, SCRG1, SDAD1, SDCCAG8, SDF2L1, SDR16C5, SEC31B, SECISBP2, SELENOV, SEMA3C, SEMA7A, SENP1, SENP6, SEPTIN14, SEPTIN8, SERINC5, SERPINA2, SERPINB12, SETDB1, SETDB2, SFRP1, SFRP2, SFTA2, SFTA3, SGO1, SGSM1, SH2B2, SH2D2A, SH3BP5, SH3GL1, SH3GL3, SH3RF2, SHBG, SHCBP1L, SHF, SIAE, SIGLEC12, SIGLEC14
34. SIGLEC9, SIRPA, SIVA1, SIX6OS1, SKAP1, SKOR2, SLAIN2, SLAMF9, SLC10A4, SLC10A6, SLC10A7, SLC13A5, SLC16A12, SLC16A7, SLC17A2, SLC17A4, SLC18B1, SLC1A1, SLC22A16, SLC22A2, SLC22A3, SLC22A4, SLC22A5, SLC22A6, SLC25A14, SLC25A15, SLC25A18, SLC25A19, SLC25A2, SLC25A24, SLC25A25, SLC25A26, SLC25A31, SLC25A33, SLC25A39, SLC26A1, SLC26A7, SLC26A8, SLC27A4, SLC27A6, SLC28A2, SLC28A3, SLC29A1, SLC29A2, SLC2A14, SLC2A7, SLC2A8, SLC30A6, SLC34A2, SLC35G3
35. SLC35G5, SLC35G6, SLC36A3, SLC38A1, SLC39A8, SLC39A9, SLC3A2, SLC41A1, SLC46A1, SLC47A1, SLC4A11, SLC4A5, SLC4A7, SLC4A8, SLC51A, SLC51B, SLC52A1, SLC52A3, SLC6A13, SLC6A14, SLC6A16, SLC6A19, SLC6A8, SLC7A3, SLC7A5, SLC7A6, SLC7A7, SLC7A8, SLC9A2, SLC9A5, SLC9B1, SLCO1A2, SLCO1B1, SLCO1B3, SLCO1C1, SLCO2A1, SLCO2B1, SLCO4A1, SLCO6A1, SLIRP, SMAD9, SMARCAL1, SMARCD3, SMC4, SMC5, SMC6, SMCP, SMIM11, SMIM29, SMYD3
36. SNAI2, SNCG, SNRK, SNTG2, SORBS2, SORL1, SORT1, SOX12, SOX15, SOX17, SOX4, SP110, SPA17, SPACA1, SPACA3, SPACA4, SPACA6, SPAG1, SPAG16, SPAG17, SPAG4, SPAG5, SPAG6, SPAM1, SPANXA1, SPANXB1, SPANXC, SPANXD, SPARCL1, SPATA12, SPATA16, SPATA19, SPATA25, SPATA32, SPATA4, SPATA46, SPATC1, SPDYA, SPDYC, SPDYE1, SPDYE3, SPDYE4, SPECC1, SPEN, SPESP1, SPINK9, SPINT2, SPMAP2, SPMIP5, SPMIP6
37. SPMIP7, SPMIP8, SPMIP9, SPO11, SPOCK2, SPON1, SPX, SPZ1, SRGAP1, SRPK1, SRSF12, SSPN, SSX1, SSX2, SSX2IP, SSX7, ST18, ST3GAL5, STAG3, STEAP4, STH, STK11, STK25, STK31, STK33, STK35, STK39, STK40, STMN1, STRA8, STRADB, STXBP6, SUCLG2, SUCO, SUFU, SULF1, SULT4A1, SULT6B1, SUN5, SUPT20H, SWT1, SYBU, SYCP1, SYCP2L, SYCP3, SYMPK, SYNCRIP, TAC4, TADA2A, TAF11L10
38. TAF11L11, TAF11L12, TAF11L13, TAF11L14, TAF11L2, TAF11L3, TAF11L4, TAF11L5, TAF11L6, TAF11L7, TAF11L8, TAF11L9, TAF1L, TAF7L, TAOK1, TAOK2, TARM1, TAS2R14, TAS2R16, TAS2R38, TBC1D23, TBC1D3, TBC1D3C, TBC1D3D, TBC1D3E, TBC1D3F, TBCEL, TBK1, TBP, TBPL1, TBRG4, TBX6, TBXT, TCEA2, TCEAL1, TCF20, TCFL5, TCHP, TCL1B, TCP10L, TCP11, TDP1, TDRD1, TDRG1, TEKT1, TEKT2, TENM2, TENM3, TENT5D, TERF2
39. TESK2, TESMIN, TEX101, TEX11, TEX12, TEX13A, TEX13B, TEX14, TEX15, TEX19, TEX28, TEX35, TEX44, TEX46, TEX47, TEX52, TEX53, TEX54, TEX55, TFAP2D, TFDP3, TFEC, TGIF2, THADA, THEM4, TIAM2, TICAM2, TIGD7, TIMELESS, TINAGL1, TLCD3B, TLK2, TLN1, TM6SF1, TM7SF2, TMBIM6, TMC1, TMC6, TMC8, TMCC3, TMCO1, TMEFF2, TMEM126A, TMEM132D, TMEM163, TMEM183BP, TMEM184C, TMEM204, TMEM209, TMEM30CP
40. TMEM43, TMEM9, TMPRSS11E, TMPRSS12, TMPRSS7, TMX3, TNFAIP8, TNFRSF10B, TNFRSF11B, TNFRSF19, TNFRSF21, TNFSF12, TNFSF18, TNIP3, TNK1, TNKS, TNKS1BP1, TNKS2, TOP2A, TOP2B, TOP3A, TOP3B, TOPORS, TP53, TP53BP2, TP53I13, TP53RK, TP53TG3E, TP53TG5, TP63, TPD52, TPD52L3, TPK1, TPR, TPTE, TPTE2, TRAF5, TRAPPC14, TRAPPC2L, TRDMT1, TRERF1, TREX2, TRIB3, TRIM16, TRIM17, TRIM28, TRIM3, TRIM32, TRIM33, TRIM36
41. TRIM37, TRIM39, TRIM44, TRIM49, TRIM7, TRIM71, TRIP10, TRIP11, TRMT6, TRPC3, TRPM3, TRPM5, TRPM6, TRPV5, TRPV6, TSACC, TSEN15, TSGA10, TSGA13, TSKS, TSPYL1, TSPYL2, TSSK1B, TSSK2, TSSK4, TSSK6, TTBK1, TTC12, TTC21A, TTC28, TTLL1, TTLL2, TTLL3, TTYH1, TTYH2, TUBA3C, TUBA8, TUBB4A, TUG1, TULP2, TULP3, TULP4, TUSC1, TWF1, TWNK, TXNDC2, TXNDC8, TXNRD2, UBE2I, UBE2K
42. UBE2L3, UBE2Z, UBE4B, UBL7, UBLCP1, UBOX5, UBQLN3, UBR5, UBXN6, UBXN8, UCHL3, UCK2, UGT2B15, UGT2B17, UHRF1, UIMC1, ULBP1, ULK3, UMODL1, UNC80, UNC93A, UPF3A, UPF3B, USH2A, USP25, USP26, USP35, USP44, USP47, USP6, UTP14C, UTP20, VANGL1, VCX, VCX2, VCX3A, VCX3B, VCY1B, VDAC3, VEGFC, VENTXP1, VPS13B, VPS33B, VPS35, VPS45, VRK1, VRK2, VSIG1, VTCN1, WASF1
43. WBP2NL, WDR25, WDR33, WDR77, WEE2, WFDC12, WFDC6, WFIKKN2, WIPF1, WIPI1, WNK1, WNT2B, WNT7A, WRAP73, WWOX, WWP1, XAGE1B, XKR3, XKRY, XPNPEP2, XPO1, XPO7, XRN1, XRN2, YJEFN3, YTHDC2, YY2, ZAN, ZAR1, ZBED4, ZBTB18, ZBTB25, ZBTB32, ZBTB34, ZC3HC1, ZCWPW1, ZDHHC1, ZDHHC11, ZDHHC17, ZDHHC3, ZER1, ZFAT, ZFP91, ZFYVE1, ZFYVE26, ZMAT3, ZMIZ1, ZMPSTE24, ZMYND12, ZMYND19
44. ZNF131, ZNF165, ZNF184, ZNF185, ZNF200, ZNF202, ZNF213, ZNF232, ZNF263, ZNF264, ZNF283, ZNF284, ZNF300, ZNF331, ZNF397, ZNF468, ZNF470, ZNF479, ZNF540, ZNF593, ZNF653, ZNF674, ZNF71, ZNF76, ZNF85, ZNHIT2, ZNRF1, ZNRF2, ZPBP, ZPBP2, ZSWIM7, ZXDC

Category: Testis